N(6)-methyl-L-lysyl(4)-[histone H3] + S-adenosyl-L-methionine = N(6),N(6)-dimethyl-L-lysyl(4)-[histone H3] + S-adenosyl-L-homocysteine + H(+)
Rhea reaction RHEA:60268

Left side:
- N(6)-methyl-L-lysyl(4)-[histone H3]: GENERIC:15543; reactive part N(6)-methyl-L-lysine residue (CHEBI:61929, position 4)
- S-adenosyl-L-methionine [S-adenosyl-L-methionine zwitterion]: CHEBI:59789; formula C15H23N6O5S, charge 1; SMILES C[S+](CC[C@H]([NH3+])C(=O)[O-])C[C@H]1O[C@@H](n2cnc3c(N)ncnc32)[C@H](O)[C@@H]1O
Right side:
- N(6),N(6)-dimethyl-L-lysyl(4)-[histone H3]: GENERIC:15540; reactive part N(6),N(6)-dimethyl-L-lysine residue (CHEBI:61976, position 4)
- S-adenosyl-L-homocysteine [S-adenosyl-L-homocysteine zwitterion]: CHEBI:57856; formula C14H20N6O5S, charge 0; SMILES Nc1ncnc2c1ncn2[C@@H]1O[C@H](CSCC[C@H]([NH3+])C(=O)[O-])[C@@H](O)[C@H]1O
- H(+) [hydron]: CHEBI:15378; formula H, charge 1; SMILES [H+]
Reaction SMILES (left to right): *N[C@@H](CCCC[NH2+]C)C(*)=O.C[S+](CC[C@H]([NH3+])C(=O)[O-])C[C@H]1O[C@@H](N2C=NC3=C2N=CN=C3N)[C@H](O)[C@@H]1O>>*N[C@@H](CCCC[NH+](C)C)C(*)=O.NC1=NC=NC2=C1N=CN2[C@@H]1O[C@H](CSCC[C@H]([NH3+])C(=O)[O-])[C@@H](O)[C@H]1O.[H+]
Status: approved, chemically balanced.
Cross-references: MetaCyc RXN-20604
Comment: RHEA:60268 part of RHEA:60260
Specific form of: N(6)-methyl-L-lysyl-[histone] + S-adenosyl-L-methionine = N(6),N(6)-dimethyl-L-lysyl-[histone] + S-adenosyl-L-homocysteine + H(+) (RHEA:21696)

Enzymes curated in Swiss-Prot (32 proteins, 23 organisms):
- Caenorhabditis elegans: set-17, Histone-lysine N-methyltransferase set-17 (A0A163UT06; experimental; PMID:24685137); set-2, Histone-lysine N-methyltransferase set-2 (Q18221; experimental; PMID:20555324, PMID:21527717)
- Homo sapiens (Human): SETD1A, Histone-lysine N-methyltransferase SETD1A (O15047; physiological direction left-to-right; experimental; PMID:25561738); KMT2A, Histone-lysine N-methyltransferase 2A (Q03164; physiological direction left-to-right; experimental; PMID:19187761, PMID:24235145, PMID:25561738, PMID:26886794); SETD4, SET domain-containing protein 4 (Q9NVD3; by similarity); KMT2B, Histone-lysine N-methyltransferase 2B (Q9UMN6; physiological direction left-to-right; experimental; PMID:25561738); SETD1B, Histone-lysine N-methyltransferase SETD1B (Q9UPS6; physiological direction left-to-right; experimental; PMID:17355966, PMID:25561738)
- Mus musculus (Mouse): Setd1a, Histone-lysine N-methyltransferase SETD1A (E9PYH6; physiological direction left-to-right; curator inference; PMID:24550110); Kmt2b, Histone-lysine N-methyltransferase 2B (O08550; physiological direction left-to-right; by similarity); Kmt2a, Histone-lysine N-methyltransferase 2A (P55200; physiological direction left-to-right; by similarity); Setd4, SET domain-containing protein 4 (P58467; experimental; PMID:31376731); Setd1b, Histone-lysine N-methyltransferase SETD1B (Q8CFT2; physiological direction left-to-right; by similarity)
- Saccharomyces cerevisiae (strain ATCC 204508 / S288c) (Baker's yeast): SET1, Histone-lysine N-methyltransferase, H3 lysine-4 specific (P38827; experimental; PMID:12353038, PMID:29071121)
- Aspergillus fumigatus (strain ATCC MYA-4609 / CBS 101355 / FGSC A1100 / Af293) (Neosartorya fumigata): set1, Histone-lysine N-methyltransferase, H3 lysine-4 specific (Q4WNH8; by similarity)
- Aspergillus nidulans (strain FGSC A4 / ATCC 38163 / CBS 112.46 / NRRL 194 / M139) (Emericella nidulans): set1, Histone-lysine N-methyltransferase, H3 lysine-4 specific (Q5B0Y5; by similarity)
- Aspergillus oryzae (strain ATCC 42149 / RIB 40) (Yellow koji mold): set1, Histone-lysine N-methyltransferase, H3 lysine-4 specific (Q2UMH3; by similarity)
- Candida albicans (strain SC5314 / ATCC MYA-2876) (Yeast): SET1, Histone-lysine N-methyltransferase, H3 lysine-4 specific (Q5ABG1; by similarity)
- Candida glabrata (strain ATCC 2001 / BCRC 20586 / JCM 3761 / NBRC 0622 / NRRL Y-65 / CBS 138) (Yeast) (Nakaseomyces glabratus): SET1, Histone-lysine N-methyltransferase, H3 lysine-4 specific (Q6FKB1; by similarity)
- Chaetomium globosum (strain ATCC 6205 / CBS 148.51 / DSM 1962 / NBRC 6347 / NRRL 1970) (Soil fungus): SET1, Histone-lysine N-methyltransferase, H3 lysine-4 specific (Q2GWF3; by similarity)
- Coccidioides immitis (strain RS) (Valley fever fungus): SET1, Histone-lysine N-methyltransferase, H3 lysine-4 specific (Q1DR06; by similarity)
- Cryptococcus deneoformans (strain B-3501A) (Cryptococcus neoformans var. neoformans serotype D): SET1, Histone-lysine N-methyltransferase, H3 lysine-4 specific (P0CO27; by similarity)
- Cryptococcus deneoformans (strain JEC21 / ATCC MYA-565) (Cryptococcus neoformans var. neoformans serotype D): SET1, Histone-lysine N-methyltransferase, H3 lysine-4 specific (P0CO26; by similarity)
- Debaryomyces hansenii (strain ATCC 36239 / CBS 767 / BCRC 21394 / JCM 1990 / NBRC 0083 / IGC 2968) (Yeast) (Torulaspora hansenii): SET1, Histone-lysine N-methyltransferase, H3 lysine-4 specific (Q6BKL7; by similarity)
- Dictyostelium discoideum (Social amoeba): set1, Histone-lysine N-methyltransferase set1 (Q54HS3; by similarity)
- Drosophila melanogaster (Fruit fly): Set1, Histone-lysine N-methyltransferase SETD1 (Q5LJZ2; by similarity)
- Eremothecium gossypii (strain ATCC 10895 / CBS 109.51 / FGSC 9923 / NRRL Y-1056) (Yeast) (Ashbya gossypii): SET1, Histone-lysine N-methyltransferase, H3 lysine-4 specific (Q75D88; by similarity)
- Gibberella zeae (strain ATCC MYA-4620 / CBS 123657 / FGSC 9075 / NRRL 31084 / PH-1) (Wheat head blight fungus) (Fusarium graminearum): SET1, Histone-lysine N-methyltransferase, H3 lysine-4 specific (Q4I5R3; by similarity)
- Kluyveromyces lactis (strain ATCC 8585 / CBS 2359 / DSM 70799 / NBRC 1267 / NRRL Y-1140 / WM37) (Yeast) (Candida sphaerica): SET1, Histone-lysine N-methyltransferase, H3 lysine-4 specific (Q6CIT4; by similarity)
- Mycosarcoma maydis (Corn smut fungus) (Ustilago maydis): SET1, Histone-lysine N-methyltransferase, H3 lysine-4 specific (Q4PB36; by similarity)
- Neurospora crassa (strain ATCC 24698 / 74-OR23-1A / CBS 708.71 / DSM 1257 / FGSC 987): set-1, Histone-lysine N-methyltransferase, H3 lysine-4 specific (Q8X0S9; by similarity)
- Schizosaccharomyces pombe (strain 972 / ATCC 24843) (Fission yeast): set1, Histone-lysine N-methyltransferase, H3 lysine-4 specific (Q9Y7R4; by similarity)
- Yarrowia lipolytica (strain CLIB 122 / E 150) (Yeast) (Candida lipolytica): SET1, Histone-lysine N-methyltransferase, H3 lysine-4 specific (Q6CEK8; by similarity)

Literature: PMID:15235609, PMID:12453419, PMID:16682010, PMID:27129774, PMID:12540855
